Organism: Homo sapiens
Source: Almen2009, classes

Members (4):
1. FCMR, TREM1, TREML1, TREML4

Category: IG;OtherTREM